Curated model of A. baumannii AYE (BioModels MODEL2406250007): genome-scale metabolic model of Acinetobacter baumannii AYE
Publication: PMID 29692801
This is the curated model of A. baumanniiAYE published by Leonidou et al., 2023.

The model has 1014 reactions, 888 metabolites and 709 genes. Metabolites by compartment: cytosol 767, extracellular space 119, periplasm 1, endoplasmic reticulum 1.

Subsystems (reactions, genes):
- Extracellular exchange: 119, 0
- Reactions with no subsystem: 76, 41
- Purine metabolism: 41, 28
- Pyrimidine metabolism: 27, 15
- Phenylalanine, tyrosine and tryptophan biosynthesis: 25, 27
- Glycerophospholipid metabolism: 24, 32
- Urea cycle and metabolism of amino groups: 20, 25
- Porphyrin and chlorophyll metabolism: 20, 14
- Histidine metabolism: 18, 28
- Arginine and proline metabolism: 18, 13
- Nicotinate and nicotinamide metabolism: 18, 16
- Glycolysis/ Gluconeogenesis: 17, 30
- Tyrosine metabolism: 17, 40
- Glycine, serine and threonine metabolism: 16, 31
- Ubiquinone biosynthesis: 16, 8
- Pyruvate metabolism: 15, 22
- Nitrogen metabolism: 14, 15
- Valine, leucine and isoleucine biosynthesis: 14, 15
- Butanoate metabolism: 14, 41
- Purine metabolism (De novo): 14, 15
- Valine, leucine and isoleucine degradation: 14, 28
- Folate biosynthesis: 14, 17
- Lipopolysaccharide biosynthesis: 13, 13
- Cysteine metabolism: 12, 10
- Methionine metabolism: 12, 12
- Pantothenate and CoA biosynthesis: 12, 13
- Pentose phosphate pathway: 11, 11
- Aminosugars metabolism: 11, 9
- TCA cycle: 11, 17
- Propanoate metabolism: 11, 25
- Tryptophan metabolism: 11, 18
- Phenylalanine metabolism: 11, 29
- Vitamin B6 metabolism: 11, 7
- Peptidoglycan biosynthesis: 11, 9
- Biosynthesis of steroids: 10, 7
- Riboflavin metabolism: 10, 8
- Lysine biosynthesis: 10, 14
- Glyoxylate and dicarboxylate metabolism: 9, 10
- Fatty acid metabolism: 9, 15
- One carbon pool by folate: 9, 8
- Thiamine metabolism: 9, 8
- Glutamate metabolism: 8, 13
- Pyrimidine metabolism (De novo): 8, 7
- Intracellular demand: 8, 0
- Oxidative phosphorylation: 7, 30
- Glycerolipid metabolism: 7, 10
- Alanine and aspartate metabolism: 7, 9
- Selenoamino acid metabolism: 7, 8
- Fructose and mannose metabolism: 6, 16
- Sulfur metabolism: 6, 6
- Biotin metabolism: 6, 5
- Nucleotide sugars metabolism: 5, 2
- Glutathione metabolism: 5, 8
- beta-Alanine metabolism: 5, 7
- Lysine degradation: 5, 4
- Fatty acid biosynthesis: 4, 16
- Starch and sucrose metabolism: 3, 2
- ARG transport: 3, 1
- ASN transport: 3, 0
- GLN transport: 3, 0
- GLU transport: 3, 6
- GLY transport: 3, 0
- Aminophosphonate metabolism: 3, 5
- FUM transport: 3, 3
- ALA transport: 3, 1
- PRO transport: 3, 4
- Galactose metabolism: 2, 3
- CYS transport: 2, 0
- HIS transport: 2, 4
- ILE transport: 2, 1
- LEU transport: 2, 1
- D-Alanine metabolism: 2, 3
- D-Glutamine and D-glutamate metabolism: 2, 4
- Biomass and maintenance functions: 2, 0
- SUCC transport: 2, 1
- MAL transport: 2, 2
- MET transport: 2, 6
- PHE transport: 2, 4
- SER transport: 2, 0
- THR transport: 2, 0
- TYR transport: 2, 3
- VAL transport: 2, 1
- ASP transport: 2, 5
- LYS transport: 2, 5
- Transport, Extracellular: 2, 2
- Cyanoamino acid metabolism: 2, 1
- Pentose and glucuronate interconversions: 1, 1
- Inositol metabolism: 1, 2
- DALA transport: 1, 0
- DGLU transport: 1, 0
- Taurine and hypotaurine metabolism: 1, 1
- IMAL transport: 1, 0
- FRU transport: 1, 0
- GLC transport: 1, 0
- GLUC transport: 1, 0
- MLT transport: 1, 0
- MNT transport: 1, 0
- NAGA transport: 1, 0
- SUC transport: 1, 0
- TRE transport: 1, 0
- 2PG transport: 1, 0
- 3PG transport: 1, 0
- CIT transport: 1, 0
- FORMATE transport: 1, 0
- ICIT transport: 1, 0
- GLYCOLATE transport: 1, 0
- AKG transport: 1, 1
- NO3 transport: 1, 4
- PI transport: 1, 1
- SLF transport: 1, 4
- DSER transport: 1, 0
- PTRC transport: 1, 0
- SPRMD transport: 1, 0
- UREA transport: 1, 0
- ADN transport: 1, 0
- CYTD transport: 1, 0
- DA transport: 1, 0
- DC transport: 1, 0
- DG transport: 1, 0
- DT transport: 1, 0
- DU transport: 1, 0
- GSN transport: 1, 0
- URI transport: 1, 0
- ETHA transport: 1, 0
- BZ transport: 1, 0
- TRP transport: 1, 3
- XAN transport: 1, 1
- CHOLINE transport: 1, 4
- URA transport: 1, 3
- CT transport: 1, 2
- ORN transport: 1, 1
- BETAINE transport: 1, 1
- TR transport: 1, 7
- Glycolysis/Gluconeogensis/Butanoate metabolism: 1, 0
- Fatty acid biosynthesis     (pentadecenoic acid; c15:1): 1, 8
- Fatty acid biosynthesis      (hexadecanoic acid; c16:0): 1, 8
- Fatty acid biosynthesis      (hexadecenoic acid; c16:1): 1, 8
- Fatty acid biosynthesis     (heptadecanoic acid; c17:0): 1, 8
- Fatty acid biosynthesis     (heptadecenoic acid; c17:1): 1, 8
- Fatty acid biosynthesis      (octadecanoic acid; c18:0): 1, 8
- Fatty acid biosynthesis      (octadecenoic acid; c18:1): 1, 8
- Fatty acid biosynthesis     (nonadecanoic acid; c19:0): 1, 8
- Fatty acid biosynthesis     (nonadecenoic acid; c19:1): 1, 8
- Intracellular source/sink: 1, 0
- Ascorbate and aldarate metabolism: 1, 4
- Fatty acid metabolism           (decanoic acid; c10:0): 1, 24
- Fatty acid biosynthesis         (undecanoic acid; c11:0): 1, 8
- Fatty acid biosynthesis         (dodecanoic acid; c12:0): 1, 8
- Fatty acid biosynthesis           (tridecanoic acid; c13:0): 1, 8
- Fatty acid biosynthesis       (tetradecanoic acid; c14:0): 1, 8
- Fatty acid metabolism       (hexadecanoic acid; c16:0): 1, 24
- Fatty acid metabolism       (hexadecenoic acid; c16:1): 1, 24
- Fatty acid metabolism           (dodecanoic acid; c12:0): 1, 24
- Coenzymes and prosthetic groups: 1, 3
- Fatty acid biosynthesis     (pentadecanoic acid; c15:0): 1, 8
- Fatty acid biosynthesis             (nonanoic acid; c9:0): 1, 8
- Fatty acid biosynthesis             (decanoic acid; c10:0): 1, 8
- Fatty acid metabolism        (octadecanoic acid; c18:0): 1, 24
- Fatty acid metabolism      (pentadecanoic acid; c15:0): 1, 24
- Fatty acid metabolism       (heptadecanoic acid; c17:0): 1, 24
- Fatty acid metabolism        (tetradecanoic acid; c14:0): 1, 24
- Fatty acid biosynthesis          (eicosanoic acid; c20:0): 1, 8
- Fatty acid metabolism       (heptadecenoic acid; c17:1): 1, 24
- Fatty acid metabolism        (octadecenoic acid; c18:1): 1, 24

Biomass reaction BIOMASS__3: 46 ATP + 0.03 Cav c + 0.02 Lipids c + 0.005 Lps c + 0.027 Peptido + 0.04 Phospholipid c + 0.6 protein + 0.19 RNA c => 46 ADP + Biomass: total + 46 Phosphate